MNXR156235: CDP-ethanolamine: diacylglycerol ethanolamine phosphotransferase (18:2(9Z,12Z)/18:3(6Z,9Z,12Z))

Reaction: 1,2-Diacyl-sn-glycerol(18:2(9Z,12Z)/18:3(6Z,9Z,12Z)) (MNXM1091557) + CDP-ethanolamine (MNXM1103456) = Phosphatidylethanolamine(18:2(9Z,12Z)/18:3(6Z,9Z,12Z)) (MNXM1093894) + CMP (MNXM1103302)
Not balanced or not checked.
Compounds:
- 1,2-Diacyl-sn-glycerol(18:2(9Z,12Z)/18:3(6Z,9Z,12Z)) (MNXM1091557; biggM:12dgr182n6183n6)
- CDP-ethanolamine (MNXM1103456; chebi:57876), C11H19N4O11P2, charge -1, SMILES NC1=NC(=O)N([C@@H]2O[C@H](COP(=O)([O-])OP(=O)([O-])OCC[NH3+])[C@@H](O)[C@H]2O)C=C1
- Phosphatidylethanolamine(18:2(9Z,12Z)/18:3(6Z,9Z,12Z)) (MNXM1093894; biggM:pe182n6183n6)
- CMP (MNXM1103302; chebi:60377), C9H12N3O8P, charge -2, SMILES NC1=NC(=O)N([C@@H]2O[C@H](COP(=O)([O-])[O-])[C@@H](O)[C@H]2O)C=C1

The same reaction in each source database:
- BiGG ETHAPT_LNA_GLNA_c (CDP-ethanolamine: diacylglycerol ethanolamine phosphotransferase (18:2(9Z,12Z)/18:3(6Z,9Z,12Z))): CMP C9H12N3O8P + H+ + Phosphatidylethanolamine(18:2(9Z,12Z)/18:3(6Z,9Z,12Z)) = CDPethanolamine C11H19N4O11P2 + 1,2-Diacyl-sn-glycerol(18:2(9Z,12Z)/18:3(6Z,9Z,12Z))
